N-((2'-(((4,5-dimethyl-3-isoxazolyl)amino)sulfonyl)-4-(2-oxazolyl)(1,1'-biphenyl)-2-yl)methyl)-N,3,3-trimethylbutanamide
Homo sapiens, Comparative Toxicogenomics Database, MeSH C470655

Interactions in context:
- N-((2'-(((4,5-dimethyl-3-isoxazolyl)amino)sulfonyl)-4-(2-oxazolyl)(1,1'-biphenyl)-2-yl)methyl)-N,3,3-trimethylbutanamide binds to and results in decreased activity of EDNRA protein (PMID 16219361)
